Curated chemical-gene interactions, Comparative Toxicogenomics Database
Organism: Oncorhynchus mykiss

The compound results in increased expression of mRNA:
- C3, CBLNL, RAD51 (PMID 18084045)

Compound: Chromium (MeSH D002857)
